Organism: Chlorobium chlorochromatii (strain CaD3)

Member: S-adenosylmethionine:tRNA ribosyltransferase-isomerase, gene queA (Cag_1288), UniProt Q3AR26, EC 2.4.99.17
  7-aminomethyl-7-carbaguanosine(34) in tRNA + S-adenosyl-L-methionine = epoxyqueuosine(34) in tRNA + adenine + L-methionine + 2 H(+) [RHEA:32155]
  Location: Cytoplasm
  Evidence for the pathway: by sequence model
Member: NADPH-dependent 7-cyano-7-deazaguanine reductase, gene queF (Cag_1759), UniProt Q3APR5, EC 1.7.1.13
  7-aminomethyl-7-carbaguanine + 2 NADP(+) = 7-cyano-7-carbaguanine + 2 NADPH + 3 H(+) [RHEA:13409]
  Location: Cytoplasm
  Function: Catalyzes the NADPH-dependent reduction of 7-cyano-7-deazaguanine (preQ0) to 7-aminomethyl-7-deazaguanine (preQ1).
  Evidence for the pathway: by sequence model

Pathway: tRNA-queuosine biosynthesis (trna modification) in Chlorobium chlorochromatii (strain CaD3).
